Regulog: HpxS - Oceanospirillales/Alteromonadales
Species: Oceanospirillales/Alteromonadales
Database: RegPrecise 3
Biological process: Allantoin utilization
Regulator family: GntR/Others
Regulator type: Transcription factor
Genomes: Marinobacter sp. ELB17 (5 genes); Chromohalobacter salexigens DSM 3043 (6 genes); Marinomonas sp. MWYL1 (3 genes)
Most common sites: AAATGTATACAATA, AATTGTACACGTTA, TATTGTGTACAAAA, TTTCGTATACAATA, TGTTGTATACAAAA, TTTTGTCTACAAAA

Regulated gene orthologs, most conserved first:
- hpxB (Allantoinase, urate catabolism protein): 3 of 3 genomes (MELB17_16758, Csal_0078, Mmwyl1_0469)
- hpxS (Transcriptional regulator for allantoin utilization, GntR family): 3 of 3 genomes (MELB17_16768, Csal_0069, Mmwyl1_0471)
- COG2351 (Transthyretin): 2 of 3 genomes (MELB17_16778, Csal_0068)
- COG3257 (putative allantoin-urate catabolism protein): 2 of 3 genomes (MELB17_16753, Csal_0079)
- COG3194 (Ureidoglycolate hydrolase (EC 3.5.3.19)): 2 of 3 genomes (MELB17_16748, Csal_0080)
- hyuE (Hydantoin racemase (EC 5.1.99.-)): 2 of 3 genomes (Csal_0077, Mmwyl1_0470)
